MNXR186778: reaction in the MetaNetX namespace

Reaction: C15812 (MNXM163766) + DsrC-L-Cysteine (MNXM744338) = an [L-cysteine desulfurase] (MNXM6308) + DsrC-persulfides (MNXM739904)
Not balanced or not checked.

The same reaction in each source database:
- ModelSEED rxn46269: C15812 + DsrC-L-Cysteine = DsrC-persulfides + L-Cysteine-Desulfurases
